Carbon fixation pathways in prokaryotes in Escherichia coli
Subsystem of Escherichia_coli_MG1655_HMOs (BioModels MODEL2405300001), a genome-scale metabolic model of Escherichia coli. It holds 23 reactions and 33 genes.
The model assigns no subsystems; reactions are grouped by the KEGG pathway of their KEGG reaction, so a group may be only a fragment of its pathway.

reaction | equation | compartment | EC | gene rule | PMID
Acetate kinase | Acetate + ATP <-> Acetyl phosphate + ADP | cytosol | 2.7.2.1, 2.7.2.15 | NP_416363.1 or NP_416799.1 or NP_417585.2 | -
Phosphotransacetylase | Acetyl-CoA + Phosphate <-> Acetyl phosphate + CoA | cytosol | 2.3.1.8 | NP_416800.1 or NP_416953.1 | -
Aconitase (half-reaction A, Citrate hydro-lyase) | Citrate <-> Cis-Aconitate + H2O | cytosol | 4.2.1.3 | NP_414660.1 or NP_415292.2 or NP_415792.1 | -
Aconitase (half-reaction B, Isocitrate hydro-lyase) | Cis-Aconitate + H2O <-> Isocitrate | cytosol | 4.2.1.3 | NP_414660.1 or NP_415292.2 or NP_415792.1 | -
Isocitrate dehydrogenase (NADP) | Isocitrate + NADP+ <-> 2-Oxoglutarate + CO2 + NADPH | cytosol | 1.1.1.42 | NP_415654.1 | -
Acetyl-CoA synthetase | Acetate + ATP + CoA -> Acetyl-CoA + AMP + Diphosphate | cytosol | 6.2.1.1 | NP_418493.1 | -
Acetyl-CoA C-acetyltransferase | 2 Acetyl-CoA <-> Acetoacetyl-CoA + CoA | cytosol | 2.3.1.9 | NP_416728.1 or NP_416844.1 or YP_026272.1 | -
3-hydroxyacyl-CoA dehydrogenase (acetoacetyl-CoA) | Acetoacetyl-CoA + H+ + NADH <-> (S)-3-Hydroxybutanoyl-CoA + NAD+ | cytosol | 1.1.1.35 | NP_416843.1 or NP_418288.1 | -
3-hydroxyacyl-CoA dehydratase (3-hydroxybutanoyl-CoA) | (S)-3-Hydroxybutanoyl-CoA <-> Crotonoyl-CoA + H2O | cytosol | 4.2.1.150, 4.2.1.17, 4.2.1.55 | NP_416843.1 or NP_418288.1 | -
3-hydroxyacyl-CoA dehydrogenase (acetoacetyl-CoA) | (S)-3-Hydroxybutanoyl-CoA + NAD+ -> Acetoacetyl-CoA + H+ + NADH | cytosol | 1.1.1.35 | NP_416843.1 or NP_418288.1 | -
3-ketoacyl-CoA thiolase | Acetoacetyl-CoA + CoA -> 2 Acetyl-CoA | cytosol | 2.3.1.9 | NP_416844.1 or YP_026272.1 | -
Acetyl-CoA carboxylase | Acetyl-CoA + ATP + Bicarbonate -> ADP + H+ + Malonyl CoA + Phosphate | cytosol | 6.4.1.2 | (NP_414727.1 and NP_417722.1) or (NP_414727.1 and NP_416819.1 and NP_417722.1) or (NP_414727.1 and NP_416819.1 and NP_417721.1 and NP_417722.1) | -
Fumarase | Fumarate + H2O <-> L-Malate | cytosol | 4.2.1.2 | NP_416128.1 or NP_416129.1 or NP_418546.1 | -
Malate dehydrogenase | L-Malate + NAD+ <-> H+ + NADH + Oxaloacetate | cytosol | 1.1.1.299, 1.1.1.37 | NP_417241.1 or NP_417703.1 | -
Methylenetetrahydrofolate dehydrogenase (NADP) | 5,10-Methylenetetrahydrofolate + NADP+ <-> 5,10-Methenyltetrahydrofolate + NADPH | cytosol | 1.5.1.5 | NP_415062.1 | -
Methenyltetrahydrofolate cyclohydrolase | H2O + 5,10-Methenyltetrahydrofolate <-> 10-Formyltetrahydrofolate + H+ | cytosol | 1.5.1.15, 3.5.4.9 | NP_415062.1 | -
5,10-methylenetetrahydrofolate reductase (NADH) | 2 H+ + 5,10-Methylenetetrahydrofolate + NADH -> 5-Methyltetrahydrofolate + NAD+ | cytosol | 1.5.1.20 | NP_418376.1 | -
Propanoyl-CoA:NADP+ 2-oxidoreductase | NADP+ + Propanoyl-CoA <-> H+ + NADPH + Propenoyl-CoA | cytosol | 1.3.1.-, 1.3.1.84 | NP_417719.1 | -
Phosphoenolpyruvate synthase | ATP + H2O + Pyruvate -> AMP + 2 H+ + Phosphoenolpyruvate + Phosphate | cytosol | 2.7.9.2 | NP_416217.1 | -
Phosphoenolpyruvate carboxylase | CO2 + H2O + Phosphoenolpyruvate -> H+ + Oxaloacetate + Phosphate | cytosol | 4.1.1.31 | NP_418391.1 | -
Succinyl-CoA synthetase (ADP-forming) | ATP + CoA + Succinate <-> ADP + Phosphate + Succinyl-CoA | cytosol | 6.2.1.5 | NP_414854.1 or (NP_415256.1 and NP_415257.1) | -
Methylmalonyl-CoA mutase | Succinyl-CoA -> (R)-Methylmalonyl-CoA | cytosol | 5.4.99.2 | NP_417392.1 | -
Methylmalonyl-CoA epimerase | (R)-Methylmalonyl-CoA <-> (S)-Methylmalonyl-CoA | cytosol | 5.1.99.1 | - | -